Anchorage-dependent regulation of cell survival and glucose metabolism
Organoids Increase the Predictive Value of in vitro Cancer Chemoprevention Studies for in vivo Outcome. Rose N. Njoroge, et al. Front Oncol. 2019;9:77. PMC6391333, F1

Model of anchorage-dependent regulation of cell survival and glucose metabolism. Adhesion of cells to the ECM activates integrins and receptor tyrosine kinase (RTK) signaling which triggers different pro-survival and proliferation pathways like AKT and MAPK. AKT inhibits BIM, a pro-apoptotic protein preventing anoikis and increases glucose uptake and glycolysis by upregulating the transcription of glucose transporters (GLUT1) and hexokinase 2 (HK2) respectively. Oxidative phosphorylation (OXPHOS) of pyruvate derived from glucose yields ATP for cellular function. Glucose shunted through the PPP pathway generates NADPH which prevents ROS induced cell death.
